Candidate Homo sapiens genes, from OCR of the figure and alias matching: PLG, TAF1A, C1R, C3, C5, MASP2
Candidate Mus musculus genes, from OCR of the figure and alias matching: Plg, Taf1a, C3, Masp2, Mp

Caption: Interplays among coagulation, fibrinolysis, complement pathways, and inflammation. FXIIa and plasmin activate C1r to initiate the classical pathway. In addition to kallikrein, FXIa, FXa, FIXa, thrombin, and plasmin cleave C3 and C5 to generate C3a and C5a. Importantly, kallikrein, thrombin, and plasmin are able to directly activate C3, and thrombin can generate C5a without the participation of C3. TAFIa is the only molecule that blocks C3a and C5a. MASP2 and MAC (not shown in the figure) cleave prothrombin into thrombin. C3a generates platelet procoagulant microparticles and induce platelet aggregation. C5a expresses tissue factor and PAI-1 on neutrophils and mast cells, respectively through C5aR, and inhibits the antithrombin-mediated anticoagulation pathway through the shedding of glycocalyx heparan sulfate. Complex formation between C4bBP and protein S impairs the functional property of protein S, a cofactor of protein C, resulting in a decrease in the conversion of protein C to activated protein C. C5a finally induces inflammation via inflammatory cells through C5aR and C5L2. These mutual actions of the serine protease network contribute to inflammation and thrombus formation at the site of infection, if the infection is sufficiently severe, disseminating to the systemic circulation, and DIC associated with SIRS ensues. C5aR, C5a receptor; C5L2, C5-like receptor2; C4bBP, C4b binding protein; DIC, disseminated intravascular coagulation; MAC, membrane attack complex; MASP, mannose-binding lectin-associated serine protease 2; PAI-1, plasminogen activator inhibitor-1; SARS-CoV-2, severe acute respiratory syndrome coronavirus 2; SIRS, systemic inflammatory response syndrome; TAFIa, activated thrombin-activatable fibrinolysis inhibitor. Red arrows indicate activation and green lines with circle-head indicate inhibition.
Paper: Thromboplasminflammation in COVID-19 Coagulopathy: Three Viewpoints for Diagnostic and Therapeutic Strategies. Satoshi Gando, et al. Front Immunol. 2021;12:649122. PMC8226122, F4
Pathway figure: Thromboplasminflammation in COVID-19 Coagulopathy: Three Viewpoints for Diagnostic and Therapeutic Strategies
